MNXR179953: Bc37

Reaction: CTP (MNXM1103718) = diphosphate (MNXM11) + C00063_biomass (MNXM496842)
Not balanced or not checked.
Compounds:
- CTP (MNXM1103718; chebi:37563), C9H12N3O14P3, charge -4, SMILES NC1=NC(=O)N([C@@H]2O[C@H](COP(=O)([O-])OP(=O)([O-])OP(=O)([O-])[O-])[C@@H](O)[C@H]2O)C=C1
- diphosphate (MNXM11; chebi:33019), HO7P2, charge -3, SMILES [H]OP(=O)([O-])OP(=O)([O-])[O-]
- C00063_biomass (MNXM496842; seedM:cpd29906)

The same reaction in each source database:
- ModelSEED rxn31638 (Bc37): CTP = PPi + C00063_biomass
